Caption: Schematic illustration of generic biosynthetic pathways of PMLA in microorganisms. Using glucose as carbon source, it is converted into phosphoenolpyruvate and pyruvate by glycolysis, both finally producing malate in the cytoplasm via the reductive pathway. In parallel, pyruvate is transported into the mitochondria, is oxidized and decarboxylated to form acetyl-CoA, and then joins the TCA cycle. After acetyl-CoA condenses with oxaloacetate to form citric acid, it undergoes a series of enzymatic reactions to produce malate via the oxidative pathway. Alternatively, a shortcut, the glyoxylate shunt, utilizing glyoxylate as an intermediate can bypass the TCA cycle to produce malates. Malates produced inside mitochondria are transported to the cytoplasm through a dicarboxylate transporter, where PMLA synthetase finally polymerizes them into PMLA
Paper: Polymalic acid for translational nanomedicine. Xing Huang, et al. J Nanobiotechnology. 2022;20:295. PMC9210645, F3
Pathway figure: Polymalic acid for translational nanomedicine
